WNT3 Inhibits Cerebellar Granule Neuron Progenitor Proliferation and Medulloblastoma Formation via MAPK Activation
WNT3 Inhibits Cerebellar Granule Neuron Progenitor Proliferation and Medulloblastoma Formation via MAPK Activation. Sandrine L. Anne, et al. PLoS One. 2013;8(11):e81769. PMC3841149, F9

In Hedgehog (Hh) signaling, Sonic Hedgehog (SHH) binds Patched (PTCH) receptor, relieving its inhibition of Smoothened (SMO), and stimulating GCP proliferation. In WNT3 signaling, WNT3 binds an undefined receptor to activate MAPK signaling via a non canonical WNT pathway to promote GCP differentiation, whereas other WNTs bind Frizzled (FRZ) receptor to activate the canonical β-catenin pathway and stimulate proliferation. We propose a model whereby regulation of MAPK activity by WNT3 signaling alters the balance between proliferation and differentiation in GCPs, decreasing proliferation and increasing differentiation.

Automatic matches of the figure's words to Homo sapiens gene names (unchecked): WNT3, SHH, PTCH1, SMO, LRP6, LRP5, CTNNB1
Automatic matches of the figure's words to Mus musculus gene names (unchecked): Wnt3, Shh, Ptch1, Smo, Lrp6, Lrp5, Ctnnb1
